Pathway figure: Proposed model for activation of the ATR/Chk1 signaling pathway and G2/M phase cell cycle arrest induced by HNE
Paper: 4-Hydroxynonenal Induces G2/M Phase Cell Cycle Arrest by Activation of the Ataxia Telangiectasia Mutated and Rad3-related Protein (ATR)/Checkpoint Kinase 1 (Chk1) Signaling Pathway. Pankaj Chaudhary, et al. J Biol Chem. 2013 Jul 12;288(28):20532-20546. PMC3711318, FIGURE 10
Candidate Homo sapiens genes, from OCR of the figure and alias matching: CCNB1, CDK1, CDC25C

Caption: Proposed model for activation of the ATR/Chk1 signaling pathway and G2/M phase cell cycle arrest induced by HNE. HNE treatment stimulates a DNA damage signaling that is mediated by sensor protein ATR. Upon activation, ATR activates the phosphorylation of checkpoint kinase, Chk1, which phosphorylates/inactivates Cdc25C. Chk1-mediated phosphorylation/inactivation of Cdc25C and p53-independent activation of p21 both partially play a major role in deactivation of CDK1 kinase activity and dissociation of CDK1-cyclin B1 complex, leading to G2/M phase arrest by HNE. Simultaneously, HNE also stimulates the phosphorylation of H2A.X at Ser-139 and initiates the signal for the recruitment of DNA repair machinery.
